One subsystem of iECO103_1326, a genome-scale metabolic model of Escherichia coli O103:H2 str. 12009: 384 reactions.

Boundary reactions, extracellular space, leaves the system: Acetaldehyde; N-Acetyl-D-galactosamine; N-Acetyl-D-glucosamine; N-Acetyl-D-glucosamine 1-phosphate; 4-Amino-4-deoxy-L-arabinose modified core oligosaccharide lipid A; Acetoacetate; N-Acetyl-D-mannosamine; N-Acetylneuraminate; N-Acetyl-D-galactosamine 1-phosphate; N-Acetylmuramate; O-Acetyl-L-serine; Acetate; Fe(III)dicitrate; Adenine; Adenosine; Ferric 2,3-dihydroxybenzoylserine; Fe(III)hydroxamate; Adenosylcobalamin; Silver; Fe(III)hydoxamate, unloaded; Ferrichrome; Ferrichrome minus Fe(III); Agmatine; 2-Oxoglutarate; Beta-Alanine; Fe-enterobactin; D-Alanine; L-Alanine; D-Alanyl-D-alanine; D-Allose; Allantoin; AMP; N-Acetyl-D-glucosamine(anhydrous)N-Acetylmuramic acid; L-Arabinose; Arbutin; Generic ferrioxamine-Fe-III; Ferroxamine minus Fe(3); Formate; D-Fructose; Fructoselysine; D-Fructuronate; L-Fucose; Fumarate; Fusidic acid; D-Glucose 1-phosphate; Sn-Glycero-3-phosphocholine; Sn-Glycero-3-phosphoethanolamine; Aerobactin minus Fe3; Aerobactin; L-Arginine; Glycerophosphoglycerol; L-Ascorbate; L-Asparagine; Sn-Glycero-3-phospho-1-inositol; Glycerophosphoserine; D-Glucose 6-phosphate; Arsenite; L-Aspartate; Biotin; D-Galactose; Beta D-Galactose; Alpha-D-Galactose 1-phosphate; Butyrate (n-C4:0); Butanesulfonate; D-Galactarate; D-Galactonate; L-Galactonate; Galactitol; D-Galacturonate; Cobinamide; D-Glucosamine; D-Glucosamine 6-phosphate; Cadmium; Cys Gly; Gamma-butyrobetaine; (R)-Propane-1,2-diol; GDP; Choline; N,N'-diacetylchitobiose; D-Gluconate; Citrate; D-Glucarate; (S)-Propane-1,2-diol; D-Glucuronate; D-Glucuronate 1-phosphate; Chloramphenicol; CMP; 1,4-alpha-D-glucan; L-Glutamine; L-Glutamate; Core oligosaccharide lipid A; 1,5-Diaminopentane; Core oligosaccharide lipid A diphosphate; Glycine; D-Glyceraldehyde; Glycine betaine; Glycerol; Coprogen; Coprogen unloaded (no Fe(III)); L-Carnitine; (R)-Glycerate; D-Carnitine; Glycerol 2-phosphate; 2',3'-Cyclic AMP; Glycerol 3-phosphate; Glycolate; Cytosine; Cu+; GMP; Hydrogen cyanide; Guanosine; 2',3'-Cyclic CMP; Oxidized glutathione; Reduced glutathione; GTP; Cyanate; D-Cysteine; L-Cysteine; Cytidine; Guanine; 2',3'-Cyclic GMP; Hydrogen; Deoxyadenosine; DAMP; Decanoate (n-C10:0); 2',3'-Cyclic UMP; DCMP; Hydrogen peroxide; Hydrogen sulfide; Hepta-acylated core oligosaccharide lipid A (E. coli); Hepta-acylated KDO(2)-lipid (A); Hexadecanoate (n-C16:0); Hexadecenoate (n-C16:1); Deoxycytidine; Dodecanoate (n-C12:0); DGMP; Deoxyguanosine; Mercury charged 2; L-Histidine; Dihydroxyacetone; DIMP C10H12N4O7P; L-Homoserine; Deoxyinosine; 2,3-diaminopropionate; Dimethyl sulfide; Dimethyl sulfoxide; Hexanoate (n-C6:0); Hypoxanthine; L-Idonate; Dopamine.

Boundary reactions, extracellular space, leaves the system: Meso-2,6-Diaminoheptanedioate; Doxorubicin; L-Isoleucine; IMP; 2-Dehydro-3-deoxy-D-gluconate; Indole; Myo-Inositol; DTMP; DUMP; Deoxyuridine; Inosine; Isethionic acid; (enterobacterial common antigen)x4 core oligosaccharide lipid A; 3,4-Dihydroxyphenylacetaldehyde; KDO(2)-lipid IV(A); D-Lactate; L-Lactate; Phosphoethanolamine KDO(2)-lipid (A); Enterochelin; Ethanolamine; Ethanesulfonate; Ethanol; D-Fructose 6-phosphate; Lactose; L-Leucine; KDO(2)-lipid (A); Formaldehyde; 3 AMP; Cold adapted KDO(2)-lipid (A); Lipoate; L-Lysine; 3 CMP; L-Lyxose; D-Malate; Sulfite; Spermidine; L-Malate; Guanosine 3 phosphate; Maltose; Succinate; Sucrose; Maltohexaose; 3-hydroxycinnamic acid; Maltopentaose; Maltotriose; Sulfoacetate; D-tartrate; L-tartrate; Taurine; Thiocyanate; Thiamin; Maltotetraose; D-Mannose; D-Mannose 6-phosphate; 2(alpha-D-Mannosyl)-D-glycerate; Melibiose; L-Threonine; L-Threonine O-3-phosphate; Thymine; Thymidine; Trimethylamine; Trimethylamine N-oxide; Methanol; D-Methionine; Trehalose; 3-Hydroxypropanoate; L-Tryptophan; Thiosulfate; L-Methionine; L-methionine-R-sulfoxide; L-Methionine Sulfoxide; Tetradecanoate (n-C14:0); Tetradecenoate (n-C14:1); 3-(3-hydroxy-phenyl)propionate; Tetracycline; Minocycline; Myo-Inositol hexakisphosphate; S-Methyl-L-methionine; Tyramine; L-Tyrosine; 3 UMP; D-Mannitol; Phosphotyrosine; UDP-N-acetyl-D-glucosamine; Methanesulfonate; 4-Aminobutanoate; Nitrous oxide; Nicotinate; UDP-N-acetyl-D-galactosamine; UDPglucose; UDPgalactose; UDP-D-glucuronate; UMP; Uracil; Urea; NMN; Nitric oxide; Nitrite; Nitrate; Uridine; L-Valine; 4-Hydroxyphenylacetaldehyde; Xanthine; Xanthosine 5'-phosphate; Novobiocin; (O16 antigen)x4 core oligosaccharide lipid A; Xanthosine; 5-Dehydro-D-gluconate; D-Xylose; L-Xylulose; Superoxide anion; Octadecanoate (n-C18:0); Octadecenoate (n-C18:1); Octanoate (n-C8:0); 5-Methylthio-D-ribose; Ornithine; Orotate; Phenylacetaldehyde; Phenethylamine; L-Phenylalanine; Protoheme; (R)-Pantothenate; Propionate (n-C3:0); Propanal; Phenylpropanoate; L-alanine-D-glutamate; Phosphonate; L-Proline; L-Prolinylglycine; Psicoselysine; O-Phospho-L-serine; L-alanine-D-glutamate-meso-2,6-diaminoheptanedioate; Putrescine; Pyridoxamine; Pyridoxal; Pyridoxine; Pyruvate; Quinate; Alpha-D-Ribose 5-phosphate; Rifampin; D-Ribose; L-Rhamnose; D-Sorbitol; L-alanine-D-glutamate-meso-2,6-diaminoheptanedioate-D-alanine; D-Serine; L-alanine-L-glutamate; L-Serine; Shikimate; Sulfur dioxide; 3 Hydroxyphenylacetic acid.

Boundary reactions, extracellular space, leaves the system: Ferrioxamine-B-fe; 4-Hydroxyphenylacetate; 4-Aminobenzoate; Cis-Aconitate; Salmochelin-S4; Ferrioxamine-B; Tricarballylate; Trithionate; 4-Hydroxy-L-threonine; Ferrioxamine-E-fe; Oxaloacetate; Salmochelin-S2-Fe-III; Ferrioxamine-E; 2-3-dihydroxybenzoylserine trimer; Tetrathionate; L Cystine; 2-3-dihydroxybenzoylserine trimer-Fe-III; Aminoimidazole-riboside; 1-deoxy-D-xylulose; 3-Phospho-D-glycerate; Ferrioxamine-G-fe; Deoxyribose; Salmochelin-S4-Fe-III; D-Glycerate 2-phosphate; Formamide; Undecaprenyl diphosphate galactose-rhamnose-mannose-abequose; Membrane LPS mixture; Salmochelin-SX; 2-Aminoethylphosphonate; Isocitrate; Phosphoenolpyruvate; D-Tagatose; L-gulonate; Ferrioxamine-G; O-antigen-x20-core-oligosaccharide-lipid-A; Residual-atoms-of-reaction-DMBZIDSYN; Undecaprenyl diphosphate galactose-rhamnose-mannose-abequose-acetyl; Salmochelin-S2; Diacetyl C4H6O2; Cellobiose; N Ribosylnicotinamide; R R 2 3 Butanediol C4H10O2; Ribitol; Benzoate; 1,3-Propanediol; D-Arabitol; 4 Hydroxyphenylacetic acid; Iron; KO-KDO-LIPID A; 3 Nitrotyramine; 6 Aminopenicillanic acid; Penicillin G; Phenylacetic acid; Salicin; D Galactosamine; Raffinose; O6 antigen x4 core oligosaccharide lipid A; D Arabinose.

Boundary reactions, extracellular space, both ways: Iron (Fe3+); Calcium; Cob(I)alamin; D-Glucose; Chloride; CO2; Co2+; Copper; H+; H2O; Potassium; Fe2+; Sulfate; Tungstate; Magnesium; Manganese; Molybdate; Sodium; Ammonium; Nickel; Zinc; O2; Phosphate; Selenate; Selenite.

Boundary reactions, extracellular space, closed by default: Chitobiose.

Subsystem: Extracellular exchange